LNX1 (ligand of numb-protein X 1)
Signalling relations curated in SPIKE. Organism: Homo sapiens.

- Interacts with: CALCOCO2 (Y2H) [PMID 16189514, 17145710]; RAD54B (IP) [PMID 16189514, 16713569]; FBP1 (IP) [PMID 16189514, 16713569]; MAGEA11 (IP) [PMID 16189514, 16713569]; RAB14 (Y2H) [PMID 16189514]; KRT15 (IP) [PMID 16189514, 16713569]; TRIP13 (IP) [PMID 16189514, 16713569]; LDOC1 (IP) [PMID 16189514, 16713569]; CUTC (IP) [PMID 16189514, 16713569]; ZBTB8A (IP) [PMID 16189514, 16713569]; TRAF2 (IP) [PMID 16189514, 16713569]; TRIM23 (IP) [PMID 16189514, 16713569]; PAFAH1B3 (IP) [PMID 16189514, 16713569]; PCBD1 (IP) [PMID 16189514, 16713569]; CCDC85B (Y2H) [PMID 16189514]; SRC [PMID 17936276]; TIFA (Y2H) [PMID 16189514]; SAT1 (IP) [PMID 16189514, 16713569]; SRSF1 (IP) [PMID 16189514, 16713569]; SPHKAP (Y2H) [PMID 16002321]; NECAB2 (IP) [PMID 16189514, 16713569]; APIP (Y2H) [PMID 16189514, 17145710]; MAGEB18 (Y2H) [PMID 16189514, 17145710]; UBE2Z (Y2H) [PMID 19549727]; DVL3 (IP) [PMID 16189514, 16713569]
- Interacts with: DCTD (IP) [PMID 16189514, 16713569]; NADK (IP) [PMID 16713569]; ENOX1 (Y2H) [PMID 16189514]; CEP72 (Y2H) [PMID 16189514, 17145710]; TSC22D4 (IP) [PMID 16189514, 16713569]; RPIA (IP) [PMID 16189514, 16713569]; ZBTB43 (IP) [PMID 16189514, 16713569]; KLHL12 (IP) [PMID 16189514, 16713569]; COIL (IP) [PMID 16713569]; KHDRBS3 (IP) [PMID 16189514, 16713569]; EHMT2 (IP) [PMID 16189514, 16713569]; DDX17 (IP) [PMID 16713569]; KCTD13 (IP) [PMID 16189514, 16713569]; AKIRIN2 (IP) [PMID 16189514, 16713569]; NAGK (IP) [PMID 16189514, 16713569]; PAICS (IP) [PMID 16189514, 16713569]; RBMX (IP) [PMID 16189514, 16713569]; RABAC1 (IP) [PMID 16189514, 16713569]; NAA10 (Y2H) [PMID 16189514]; AIMP2 (Y2H) [PMID 16189514]; LNX2 (IP) [PMID 16713569]; KCTD17 (IP) [PMID 16189514, 16713569]; NUMB (IP) [PMID 16713569]; FHL3 (IP) [PMID 16189514, 16713569]; KRTAP4-12 (IP) [PMID 16189514, 16713569]